1H-(1,2,4)oxadiazolo(4,3-a)quinoxalin-1-one
Homo sapiens, Comparative Toxicogenomics Database, MeSH C095284

1H-(1,2,4)oxadiazolo(4,3-a)quinoxalin-1-one results in decreased expression of mRNA:
- BGLAP, COL1A2, IBSP, SPP1 (PMID 22543296)

1H-(1,2,4)oxadiazolo(4,3-a)quinoxalin-1-one results in increased expression of protein:
- BAX, CDKN1A, MDM2 (PMID 16288207)

1H-(1,2,4)oxadiazolo(4,3-a)quinoxalin-1-one results in increased activity of protein:
- CASP3 (PMID 16288207)

Interactions in context:
- 1H-(1,2,4)oxadiazolo(4,3-a)quinoxalin-1-one inhibits the reaction [Ginkgo biloba extract inhibits the reaction [APP protein results in decreased phosphorylation of CREB1 protein]] (PMID 18001288)
- 1H-(1,2,4)oxadiazolo(4,3-a)quinoxalin-1-one inhibits the reaction [ginkgolide C inhibits the reaction [APP protein results in decreased phosphorylation of CREB1 protein]] (PMID 18001288)
- 1H-(1,2,4)oxadiazolo(4,3-a)quinoxalin-1-one inhibits the reaction [Quercetin inhibits the reaction [APP protein results in decreased phosphorylation of CREB1 protein]] (PMID 18001288)
- 1H-(1,2,4)oxadiazolo(4,3-a)quinoxalin-1-one inhibits the reaction [NOC 18 results in increased expression of COL1A2 mRNA] (PMID 22543296)
- 1H-(1,2,4)oxadiazolo(4,3-a)quinoxalin-1-one inhibits the reaction [Resveratrol results in increased expression of COX4I1 protein] (PMID 24041027)
- 1H-(1,2,4)oxadiazolo(4,3-a)quinoxalin-1-one inhibits the reaction [S-nitro-N-acetylpenicillamine results in increased expression of COX4I1 protein] (PMID 24041027)
- 1H-(1,2,4)oxadiazolo(4,3-a)quinoxalin-1-one inhibits the reaction [andrographolide results in increased expression of DUSP10 mRNA] (PMID 29165873)
- 1H-(1,2,4)oxadiazolo(4,3-a)quinoxalin-1-one inhibits the reaction [andrographolide results in increased expression of DUSP10 protein] (PMID 29165873)
- 1H-(1,2,4)oxadiazolo(4,3-a)quinoxalin-1-one affects the folding of [Nitric Oxide binds to [GUCY1A1 protein binds to GUCY1B1 protein]] (PMID 11744065)
- 1H-(1,2,4)oxadiazolo(4,3-a)quinoxalin-1-one inhibits the reaction [1,1-diethyl-2-hydroxy-2-nitrosohydrazine results in increased activity of [GUCY1A1 protein binds to GUCY1B1 protein]] (PMID 22171090)
- 1H-(1,2,4)oxadiazolo(4,3-a)quinoxalin-1-one promotes the reaction [dicyanocobinamide results in increased activity of [GUCY1A1 protein binds to GUCY1B1 protein]] (PMID 22171090)
- [BAY 58-2667 co-treated with 1H-(1,2,4)oxadiazolo(4,3-a)quinoxalin-1-one] results in increased activity of [GUCY1A1 protein binds to GUCY1B1 protein] (PMID 22171090)
- 1H-(1,2,4)oxadiazolo(4,3-a)quinoxalin-1-one inhibits the reaction [Resveratrol results in increased expression of HMOX1 mRNA] (PMID 24041027)
- 1H-(1,2,4)oxadiazolo(4,3-a)quinoxalin-1-one inhibits the reaction [Resveratrol results in increased expression of HMOX1 protein] (PMID 24041027)
- 1H-(1,2,4)oxadiazolo(4,3-a)quinoxalin-1-one inhibits the reaction [Nitroprusside results in increased expression of IBSP mRNA] (PMID 22543296)
- 1H-(1,2,4)oxadiazolo(4,3-a)quinoxalin-1-one inhibits the reaction [NOC 18 results in increased expression of IBSP mRNA] (PMID 22543296)
- 1H-(1,2,4)oxadiazolo(4,3-a)quinoxalin-1-one inhibits the reaction [Resveratrol results in increased expression of NDUFB8 protein] (PMID 24041027)
- 1H-(1,2,4)oxadiazolo(4,3-a)quinoxalin-1-one inhibits the reaction [Resveratrol results in increased expression of NRF1 mRNA] (PMID 24041027)
- 1H-(1,2,4)oxadiazolo(4,3-a)quinoxalin-1-one inhibits the reaction [S-nitro-N-acetylpenicillamine results in increased expression of NRF1 mRNA] (PMID 24041027)
- 1H-(1,2,4)oxadiazolo(4,3-a)quinoxalin-1-one inhibits the reaction [Resveratrol results in increased expression of PPARGC1A mRNA] (PMID 24041027)
- 1H-(1,2,4)oxadiazolo(4,3-a)quinoxalin-1-one inhibits the reaction [S-nitro-N-acetylpenicillamine results in increased expression of PPARGC1A mRNA] (PMID 24041027)
- 1H-(1,2,4)oxadiazolo(4,3-a)quinoxalin-1-one inhibits the reaction [Nitroprusside results in increased expression of SPP1 mRNA] (PMID 22543296)
- 1H-(1,2,4)oxadiazolo(4,3-a)quinoxalin-1-one inhibits the reaction [NOC 18 results in increased expression of SPP1 mRNA] (PMID 22543296)
- 1H-(1,2,4)oxadiazolo(4,3-a)quinoxalin-1-one inhibits the reaction [Resveratrol results in increased expression of TFAM mRNA] (PMID 24041027)
- 1H-(1,2,4)oxadiazolo(4,3-a)quinoxalin-1-one inhibits the reaction [S-nitro-N-acetylpenicillamine results in increased expression of TFAM mRNA] (PMID 24041027)
- 1H-(1,2,4)oxadiazolo(4,3-a)quinoxalin-1-one results in increased stability of and results in increased expression of and results in increased phosphorylation of TP53 protein (PMID 16288207)
- 1H-(1,2,4)oxadiazolo(4,3-a)quinoxalin-1-one inhibits the reaction [Resveratrol results in increased expression of UQCRC1 protein] (PMID 24041027)
- 1H-(1,2,4)oxadiazolo(4,3-a)quinoxalin-1-one inhibits the reaction [Nitroglycerin results in increased phosphorylation of VASP protein] (PMID 17868048)
- 1H-(1,2,4)oxadiazolo(4,3-a)quinoxalin-1-one inhibits the reaction [Resveratrol results in increased phosphorylation of VASP protein] (PMID 17868048)
- XIAP protein results in decreased activity of 1H-(1,2,4)oxadiazolo(4,3-a)quinoxalin-1-one (PMID 16288207)

Effects on cell and tissue processes:
- 1H-(1,2,4)oxadiazolo(4,3-a)quinoxalin-1-one results in increased heme oxidation (PMID 22171090)
- 1H-(1,2,4)oxadiazolo(4,3-a)quinoxalin-1-one inhibits the reaction [S-nitro-N-acetylpenicillamine results in increased mitochondrion organization], in Hep G2 Cells (PMID 24041027)
